Pathway figure: Antioxidant Therapy in Oxidative Stress-Induced Neurodegenerative Diseases: Role of Nanoparticle-Based Drug Delivery Systems in Clinical Translation
Paper: Antioxidant Therapy in Oxidative Stress-Induced Neurodegenerative Diseases: Role of Nanoparticle-Based Drug Delivery Systems in Clinical Translation. Anushruti Ashok, et al. Antioxidants (Basel). 2022 Feb;11(2):408. PMC8869281, F4
Possible Mus musculus genes, matched automatically to the figure's text: Cat, Keap1, 106821731

Caption: Natural and synthetic antioxidants: Classification of natural and synthetic antioxidants and the endogenous Nrf2 pathway, which regulates the activation of ARE genes. Kelch-like ECH-associated protein 1 (Keap1) represents a negative regulator of Nrf2. Under physiological conditions, Keap1 forms a ubiquitin E3 ligase complex with Cullin3 in the cytoplasm that targets Nrf2 for polyubiquitination and rapid proteasomal degradation. During oxidative stress, cysteines in Keap1 are modified and inactivated, and Nrf2 can quickly translocate into the nucleus, where it binds to small musculoaponeurotic fibrosarcoma oncogene homolog (sMaf) proteins, upregulates downstream ARE genes, and maintains redox homeostasis.
